Sco-GEM: (S)-reticuline biosynthesis I
Organism: Streptomyces coelicolor A3(2)
1 reaction and 1 gene.
The model file names no subsystems; reactions are grouped by the subsystem or pathway that their identifiers have in BiGG, VMH, KEGG or MetaCyc, so a group may be only a fragment of its pathway.

- O2 + 2 L-Tyrosine => 2 L-dopa in the cytoplasm. L-tyrosinase monooxygenase (membrane-bound);L-tyrosine monooxygenase;L-tyrosinase monooxygenase (soluble), encoded by G_SCO2700.